Organism: Homo sapiens
Source: CORUM
Cell line: HEK293 cells
Purification: fluorescent resonance energy transfer
Reference: PMID 25799564

Subunits (2):
- ADRA1B (adrenoceptor alpha 1B): Alpha-1B adrenergic receptor
- RAB11A (RAB11A, member RAS oncogene family): Ras-related protein Rab-11A

Complex: ADRA1B-RAB11A complex, norepinephrine-stimulated
The Rab GTPase family controls endocytosis, vesicular trafficking, and endosomal fusion. Among their properties is the differential distribution of its members on the surface of various organelles. In the endocytic pathway, Rab5 controls traffic from the plasma membrane to early endosomes, whereas Rab4 and Rab11 regulate rapid and slow recycling from early endosomes to the plasma membrane, respectively. Moreover, Rab7 and Rab9 regulate the traffic from late endosomes to lysosomes and recycling to the trans-Golgi. When alpha1B-adrenergic receptors were stimulated with noradrenaline (norepinephrine), the receptors interacted with proteins present in early endosomes, such as the early endosomes antigen 1, Rab5, Rab4, and Rab11 but not with late endosome markers, such as Rab9 and Rab7. In contrast, sphingosine 1-phosphate stimulation induced rapid and transient alpha1B-adrenergic receptor interaction of relatively small magnitude with Rab5 and a more pronounced and sustained one with Rab9; interaction was also observed with Rab7 (PMID: 25799564).
Synonyms: ADRA1B-RAB11A complex, noradrenalin-stimulated
Functions: endocytosis; G protein-coupled receptor signaling pathway; receptor internalization; adrenergic receptor signaling pathway
Drugs: Norepinephrine stimulated the interaction between the alpha1B-adrenergic receptor and RAB11A (PMID: 25799564).
